Target: KDR
Organism: Homo sapiens
Identifier: P35968
Protein name: Vascular endothelial growth factor receptor 2

Regulation collected from pathway and interaction resources:
1. KDR (Vascular endothelial growth factor receptor 2) activates KDR [BioGRID, DIP, HINT, HPRD, HPRD-phos, IntAct, Kinexus, Lit-BM-17, PhosphoSite, SIGNOR, dbPTM, iPTMnet, phosphoELM; PMID 10102632, 16007196, 17293873, 20080685, 17253678, 17696416, 18324759, 18324761, 18447379, 18723346, 20145116, 20190562, 20660291, 24980797, 10579917, 10368301, 10749680, 11387210, 11435426, 12023952, 14532277, 15107818, 11960378, 14724572, 14991896, 16286478, 16966330, 18377662, 19050761, 26655500, 28817576, 35081345, 7999104, 17658244, 10037737, 15215251, 15962004, 18083107, 18936167, 19136612]
2. VEGFA (Vascular endothelial growth factor A, long form) activates (majority of sources) or inhibits KDR [BEL-Large-Corpus, BioGRID, CellCall, CellChatDB, CellPhoneDB, CellTalkDB, Cui2007, DIP, DLRP, Fantom5, Guide2Pharma, HINT, HPMR, HPRD, ICELLNET, IntAct, KEGG, Kirouac2010, Lit-BM-17, REACH, Ramilowski2015, SIGNOR, SPIKE, STRING, Sparser, UniProt, Wang, connectomeDB2020, iTALK, scConnect; PMID 16901919, 16633338, 8621427, 15637071, 17318185, 11333271, 20145116, 8631822, 9556609, 12716911, 16423422, 18325345, 19818105, 20660291, 22207738, 23374253, 28303365, 30236477, 8356051, 11181169, 1417831, 16763549, 21596751, 22897854, 23583373, 12189247, 21653826, 22174934, 24023956, 24079887, 24966171, 25910937, 27005951, 30514769, 31170000, 32108024, 32879419, 33737879, 17658244, 31023826]
3. NRP1 (Neuropilin-1) activates KDR [BioGRID, CellChatDB-cofactors, HINT, HPRD, IntAct, REACH, SPIKE, Sparser, Wang; PMID 11948691, 19857463, 26037503, 16763549, 17222790, 11333271, 23639442, 32274611, 32995772, 33787218, 17145710]
4. SRC (Proto-oncogene tyrosine-protein kinase Src) activates KDR [BioGRID, HINT, HPRD, IntAct, PhosphoPoint, PhosphoSite, REACH, SIGNOR, Sparser, Wang, iPTMnet, phosphoELM; PMID 18194650, 12509223, 18377662, 18662404, 10455194, 16966330, 10749680, 12214271, 19050761, 34595377, 34703990]
5. VEGFC (Vascular endothelial growth factor C) activates KDR [CellCall, CellChatDB, CellPhoneDB, CellTalkDB, DIP, DLRP, EMBRACE, Fantom5, Guide2Pharma, HINT, HPMR, HPRD, ICELLNET, IntAct, Lit-BM-17, Ramilowski2015, SIGNOR, STRING, UniProt, Wang, connectomeDB2020, iTALK, scConnect; PMID 11332691, 8612600, 16633338, 20145116, 12810700, 11181169, 9435229]
6. PTPN6 (Tyrosine-protein phosphatase non-receptor type 6) inhibits KDR [DEPOD, HINT, HPRD, KEGG, NCI-PID, SIGNOR, Wang; PMID 18377662, 28065597, 16453023, 9405464, 16337972, 18840653]
7. FLT4 (Vascular endothelial growth factor receptor 3) acts on KDR [HINT, HPRD, IntAct, Li2012, PhosphoPoint, SPIKE; PMID 16530705, 20224550, 21130043, 15474514, 17145710]
8. SHC2 (SHC-transforming protein 2) activates KDR [HINT, HPRD, Lit-BM-17, SignaLink3, Wang; PMID 10749680, 12214271, 9790910, 1220983, 23331499]
9. GREM1 (Gremlin-1) acts on KDR [Baccin2019, CellTalkDB, EMBRACE, Fantom5, ICELLNET, IntAct, STRING, connectomeDB2020, iTALK; PMID 27174917, 20660291, 25810250, 27894090]
10. PTPN11 (Tyrosine-protein phosphatase non-receptor type 11) inhibits KDR [DEPOD, HINT, HPRD, Wang; PMID 19706677, 16339483, 28065597, 9405464]
11. CAV1 (Caveolin-1) inhibits KDR [HPRD, REACH, Wang; PMID 12529448, 19923922, 20462514]
12. FLT1 (Vascular endothelial growth factor receptor 1) acts on KDR [BioGRID, HPRD, Li2012, PhosphoPoint, REACH, Wang; PMID 12796773, 10865839, 18504303]
13. NCK1 (SH2/SH3 adapter protein NCK1) acts on KDR [HPRD, REACH, SPIKE; PMID 16966330, 9405464, 26659946]
14. PTPN2 (Tyrosine-protein phosphatase non-receptor type 2) inhibits KDR [DEPOD, NCI-PID, SIGNOR, SPIKE, Wang; PMID 18840653, 29955047, 19737086]
15. VEGFD (Vascular endothelial growth factor D) activates KDR [CellCall, CellChatDB, CellPhoneDB, CellTalkDB, Cellinker, DLRP, Fantom5, HPMR, HPRD, ICELLNET, Ramilowski2015, SIGNOR, STRING, UniProt, Wang, connectomeDB2020, iTALK; PMID 16633338, 9435229, 16835467]
16. CBL (E3 ubiquitin-protein ligase CBL) inhibits KDR [BioGRID, HPRD, Wang; PMID 20011623, 12649282]
17. COL18A1 (Collagen alpha-1(XVIII) chain) acts on KDR [CellTalkDB, Cellinker, Fantom5, HPRD, Ramilowski2015, connectomeDB2020, iTALK; PMID 12682293, 12029087]
18. DCN (Decorin) acts on KDR [Cellinker, ICELLNET; PMID 23350913, 21659473]
19. FBXW11 (F-box/WD repeat-containing protein 11) inhibits KDR [Lit-BM-17, Wang; PMID 21900206, 22711876]
20. FYN (Tyrosine-protein kinase Fyn) acts on KDR [HPRD, PhosphoPoint, SPIKE; PMID 7929439, 16966330]
21. PTPRJ (Receptor-type tyrosine-protein phosphatase eta) inhibits KDR [DEPOD, IntAct, NCI-PID, SIGNOR, Wang; PMID 18936167, 12771128]
22. VTN (Vitronectin) inhibits KDR [CellTalkDB, Cellinker, EMBRACE, Fantom5, STRING, Wang, iTALK; PMID 32196115, 31677479]
23. ACP1 (Low molecular weight phosphotyrosine protein phosphatase) acts on KDR [DEPOD, HPRD; PMID 10608891]
24. ATR (Serine/threonine-protein kinase ATR) acts on KDR [HPRD, PhosphoPoint; PMID 10749680]
25. BSG (Basigin) acts on KDR [ICELLNET; PMID 25825981]
26. CDK5 (Cyclin-dependent kinase 5) acts on KDR [PhosphoSite, RLIMS-P, iPTMnet; PMID 27438154]
27. CHKA (Choline kinase alpha) inhibits KDR [SIGNOR; PMID 22711876]
28. CXCL8 (Interleukin-8) activates KDR [CellTalkDB, Fantom5, STRING, Wang, iTALK; PMID 32196115]
29. GRB10 (Growth factor receptor-bound protein 10) activates KDR [HPRD, Wang; PMID 11494124]
30. HHEX (Hematopoietically-expressed homeobox protein HHEX) acts on KDR [SPIKE; PMID 12588764]
31. PTPN1 (Tyrosine-protein phosphatase non-receptor type 1) inhibits KDR [REACH, SIGNOR; PMID 23639442]
32. PTPRB (Receptor-type tyrosine-protein phosphatase beta) inhibits KDR [DEPOD, SIGNOR; PMID 19136612]
33. PTPRG (Receptor-type tyrosine-protein phosphatase gamma) inhibits KDR [SIGNOR; PMID 25624455]
34. SCUBE2 (Signal peptide, CUB and EGF-like domain-containing protein 2) acts on KDR [Cellinker; PMID 27834687]
35. SEMA6D (Semaphorin-6D) activates KDR [CellTalkDB, EMBRACE, Fantom5, HPMR, Ramilowski2015, Wang, connectomeDB2020, iTALK; PMID 14977921]
36. TIMP3 (Metalloproteinase inhibitor 3) acts on KDR [CellTalkDB, Cellinker, EMBRACE, Fantom5, HPRD, ICELLNET, Ramilowski2015, connectomeDB2020, iTALK; PMID 12652295]
37. VEGFB (Vascular endothelial growth factor B) activates KDR [CellCall, Cellinker, Wang; PMID 27834687]
38. YES1 (Tyrosine-protein kinase Yes) acts on KDR [HPRD, PhosphoPoint; PMID 7929439]
39. Signalling regulators without a cited paper, each inhibits KDR: ADAMTS1, CBLB, CBLC, HEY1, ITCH, MDM2, NEDD4, NEDD4L, RAC1, RNF41, SMURF1, SMURF2, TRAF6, WWP1 [Wang]; AMBP, HRC [KEGG]
40. Signalling regulators without a cited paper, each activates KDR: ARNT, CCL23, EGF, EPAS1, ETS1, HGF, IGF1, IL6, PDGFA, PDGFB, PDGFD, PGF, PLXNA1, YARS1 [Wang]; NRP2 [CellChatDB-cofactors]; PDGFC [CellCall, CellTalkDB, EMBRACE, Fantom5, Guide2Pharma, Ramilowski2015, Wang, iTALK, scConnect]
41. SP1 (Transcription factor Sp1) represses transcription of KDR [DoRothEA-A, ExTRI, HTRI, HTRIdb, TRRUST, DoRothEA confidence A; PMID 12067897, 12560084, 14684628, 15111490, 16574784, 16678129, 18006642, 19469899, 19888537, 21430706, 21980525, 9079666]
42. HIF1A (Hypoxia-inducible factor 1-alpha) induces transcription of KDR [GEREDB, GOA, RegNetwork, TRED, DoRothEA confidence D; PMID 12209691, 17390008, 18797463, 19234766, 20089932, 26879375]
43. SP3 (Transcription factor Sp3) activates (majority of sources) or inhibits KDR [DoRothEA-A, ExTRI, HTRI, HTRIdb, TRRUST, DoRothEA confidence A; PMID 15111490, 16574784, 16678129, 18006642, 9668119]
44. GATA2 (Endothelial transcription factor GATA-2) induces transcription of KDR [GEREDB, GOA, PAZAR, DoRothEA confidence D; PMID 12799070, 17166922, 19242469, 22499991]
45. HEY1 (Hairy/enhancer-of-split related with YRPW motif protein 1) represses transcription of KDR [ARACNe-GTEx, ExTRI, GEREDB, TRRUST, DoRothEA confidence A; PMID 16782059, 17028039, 18694572]
46. ESR1 (Estrogen receptor) induces transcription of KDR [DoRothEA-A, ExTRI, HTRI, HTRIdb, PAZAR, TRRUST, DoRothEA confidence A; PMID 16574784, 18006642]
47. ETS1 (Protein C-ets-1) induces transcription of KDR [ARACNe-GTEx, ExTRI, GEREDB, NTNU.Curated, RegNetwork, TRED, DoRothEA confidence D; PMID 11049987, 12464608]
48. NFKB1 complex induces transcription of KDR [ExTRI, NTNU.Curated; PMID 10864920, 23664862]
49. NFKB1+NFKB2 complex induces transcription of KDR [ExTRI, NTNU.Curated; PMID 10864920, 23664862]
50. NFKB1+REL complex induces transcription of KDR [ExTRI, NTNU.Curated; PMID 10864920, 23664862]
51. NFKB1+RELA complex induces transcription of KDR [ExTRI, NTNU.Curated; PMID 10864920, 23664862]
52. NFKB1+RELB complex induces transcription of KDR [ExTRI, NTNU.Curated; PMID 10864920, 23664862]
53. NFKB2 complex induces transcription of KDR [ExTRI, NTNU.Curated; PMID 10864920, 23664862]
54. NFKB2+REL complex induces transcription of KDR [ExTRI, NTNU.Curated; PMID 10864920, 23664862]
55. NFKB2+RELA complex induces transcription of KDR [ExTRI, NTNU.Curated; PMID 10864920, 23664862]
56. NFKB2+RELB complex induces transcription of KDR [ExTRI, NTNU.Curated; PMID 10864920, 23664862]
57. PPARA (Peroxisome proliferator-activated receptor alpha) represses transcription of KDR [ExTRI, GEREDB, NTNU.Curated; PMID 14684628, 15828227]
58. REL complex induces transcription of KDR [ExTRI, NTNU.Curated; PMID 10864920, 23664862]
59. RELA complex induces transcription of KDR [ExTRI, NTNU.Curated; PMID 10864920, 23664862]
60. RELA+RELB complex induces transcription of KDR [ExTRI, NTNU.Curated; PMID 10864920, 23664862]
61. RELB complex induces transcription of KDR [ExTRI, NTNU.Curated; PMID 10864920, 23664862]
62. REL+RELA complex induces transcription of KDR [ExTRI, NTNU.Curated; PMID 10864920, 23664862]
63. REL+RELB complex induces transcription of KDR [ExTRI, NTNU.Curated; PMID 10864920, 23664862]
64. SP4 (Transcription factor Sp4) activates (majority of sources) or inhibits KDR [DoRothEA-A, ExTRI, HTRI, HTRIdb, TRRUST, DoRothEA confidence A; PMID 16574784, 16678129]
65. TCF4 (Transcription factor 4) represses transcription of KDR [ExTRI, NTNU.Curated; PMID 19029143, 21722264]
66. E2F1 (Transcription factor E2F1) induces transcription of KDR [PAZAR, TFactS, TRRUST, DoRothEA confidence A; PMID 20516113]
67. FOXC2 (Forkhead box protein C2) induces transcription of KDR [ExTRI, NTNU.Curated; PMID 22167188]
68. FOXM1 (Forkhead box protein M1) induces transcription of KDR [ExTRI, NTNU.Curated; PMID 21199796]
69. FOXO1 (Forkhead box protein O1) induces transcription of KDR [TFactS; PMID 16100571]
70. FOXO3 (Forkhead box protein O3) induces transcription of KDR [TFactS; PMID 16100571]
71. HEY2 (Hairy/enhancer-of-split related with YRPW motif protein 2) induces transcription of KDR [GOA; PMID 15107403]
72. HOXB5 (Homeobox protein Hox-B5) induces transcription of KDR [GOA; PMID 12897140]
73. IRX1 (Iroquois-class homeodomain protein IRX-1) induces transcription of KDR [SIGNOR; PMID 20440264]
74. KLF10 (Krueppel-like factor 10) induces transcription of KDR [ExTRI, NTNU.Curated; PMID 21828131]
75. MIXL1 (Homeobox protein MIXL1) induces transcription of KDR [ExTRI, GOA; PMID 22265737]
76. NANOG (Homeobox protein NANOG) induces transcription of KDR [ExTRI, NTNU.Curated, TFactS, TRRUST, DoRothEA confidence A; PMID 21119109]
77. NR1I2 (Nuclear receptor subfamily 1 group I member 2) induces transcription of KDR [NTNU.Curated; PMID 23155052]
78. PPARG (Peroxisome proliferator-activated receptor gamma) induces transcription of KDR [ExTRI, NTNU.Curated; PMID 15111490]
79. PTTG1 (Securin) induces transcription of KDR [TRRUST; PMID 16926250]
80. RELA (Transcription factor p65) induces transcription of KDR [ExTRI, NTNU.Curated; PMID 10864920]
81. THRA (Thyroid hormone receptor alpha) induces transcription of KDR [ExTRI, NTNU.Curated; PMID 18006642]
82. hsa-miR-200b-3p targets the mRNA of KDR [miRTarBase; PMID 21544626, 22499991]
83. hsa-miR-1236-3p targets the mRNA of KDR [miRTarBase; PMID 22223733]
84. hsa-miR-15b targets the mRNA of KDR [miRTarBase; PMID 23688497]
85. hsa-miR-16 targets the mRNA of KDR [miRTarBase, miRecords; PMID 21885851]
86. hsa-miR-17-3p;hsa-miR-17* targets the mRNA of KDR [miRTarBase; PMID 23258273]
87. hsa-miR-338 targets the mRNA of KDR [miRTarBase; PMID 33837886]
88. hsa-miR-424-5p targets the mRNA of KDR [miRecords; PMID 21885851]
89. 135461425 inhibits KDR [SIGNOR; PMID 22037378]
90. 73755145 inhibits KDR [SIGNOR; PMID 22037378]
91. Small molecules without a cited paper, each acts on KDR: 10113978, 11167602, 11556711, 176870, 216239, 216326, 24826799, 25102847, 25141092, 3062316, 3081361, 44480399, 5329102, 5743, 6450551, 9823820, 9829523, 9911830, 9915743 [CancerDrugsDB]
92. Phosphorylation at Ser229 by CDK5 [PhosphoSite, RLIMS-P; PMID 27438154]
93. Dephosphorylation at Tyr951 by PTPN11 [DEPOD; PMID 19706677]
94. Phosphorylation at Tyr951 by KDR [BEL-Large-Corpus, HPRD, KEA, Li2012, PhosphoSite, SIGNOR, Sparser, phosphoELM; PMID 10579917, 10102632, 11435426, 11350732, 15212693, 16835467, 17658244, 34690821]
95. Dephosphorylation at Tyr996 by PTPN2 [DEPOD, SIGNOR; PMID 18840653]; PTPN6 [SIGNOR; PMID 18840653]; PTPN11 [DEPOD; PMID 19706677]
96. Phosphorylation at Tyr996 by KDR [BEL-Large-Corpus, HPRD, KEA, PhosphoSite, SIGNOR, phosphoELM; PMID 10579917, 10102632, 11350732]; PTPN2 [SIGNOR; PMID 18840653]; PTPN6 [SIGNOR; PMID 18840653]
97. Dephosphorylation at Tyr1054 by PTPRJ [DEPOD, SIGNOR; PMID 18936167]; PTPN2 [DEPOD, SIGNOR; PMID 18840653]; PTPRG [SIGNOR; PMID 25624455]
98. Phosphorylation at Tyr1054 by KDR [BEL-Large-Corpus, HPRD, KEA, PhosphoSite, RLIMS-P, SIGNOR, phosphoELM; PMID 10579917, 10102632, 11350732, 16286478, 16835467, 17658244, 22393126]; PTPRJ [NCI-PID, SIGNOR; PMID 12771128, 18936167]; PTPN2 [NCI-PID, SIGNOR; PMID 18840653]; PTPRG [SIGNOR; PMID 25624455]
99. Dephosphorylation at Tyr1059 by PTPN2 [DEPOD, SIGNOR; PMID 18840653, 29955047]; PTPRJ [DEPOD, SIGNOR; PMID 18936167]; PTPRG [SIGNOR; PMID 25624455]; PTPN6 [DEPOD, SIGNOR; PMID 18377662]; PTPN11 [DEPOD; PMID 19706677]
100. Phosphorylation at Tyr1059 by KDR [BEL-Large-Corpus, HPRD, KEA, PhosphoSite, RLIMS-P, SIGNOR, phosphoELM; PMID 10102632, 10368301, 10579917, 11435426, 11350732, 15212693, 16835467, 17658244, 23536763]; PTPRJ [NCI-PID, SIGNOR; PMID 12771128, 18936167]; PTPN6 [NCI-PID, SIGNOR; PMID 16337972, 18377662]; PTPN2 [NCI-PID, SIGNOR; PMID 18840653]; PTPRG [SIGNOR; PMID 25624455]
101. Dephosphorylation at Tyr1175 by PTPN2 [SIGNOR; PMID 29955047]; PTPRB [DEPOD, SIGNOR; PMID 19136612]; PTPN1 [SIGNOR; PMID 23639442]; PTPN6 [DEPOD, SIGNOR; PMID 18377662]
102. Phosphorylation at Tyr1175 by KDR [BEL-Large-Corpus, HPRD, KEA, PhosphoSite, REACH, RLIMS-P, SIGNOR, phosphoELM; PMID 10579917, 10749680, 11387210, 14532277, 12214271, 15212693, 16835467, 17658244, 19050761, 22348123, 22350787, 22689825, 23895055, 24312323, 24358167, 24786599, 25415226, 25684635, 25967108, 26459808, 27203384, 27612418]; SRC [HPRD, PhosphoSite, REACH, SIGNOR, Sparser, phosphoELM; PMID 19050761, 34595377, 34703990]; PTPN6 [NCI-PID, SIGNOR; PMID 16337972, 18377662]; PTPRB [SIGNOR; PMID 19136612]
103. Dephosphorylation at Tyr1214 by PTPN2 [DEPOD, SIGNOR; PMID 18840653]
104. Phosphorylation at Tyr1214 by KDR [BEL-Large-Corpus, HPRD, KEA, Li2012, PhosphoSite, RLIMS-P, SIGNOR, phosphoELM; PMID 11387210, 12023952, 12814952, 14724572, 15212693, 16835467, 17658244]; PTPN2 [NCI-PID, SIGNOR; PMID 18840653]
105. Binding partners, no direction known: HSPG2 [HINT, IntAct, Lit-BM-17; PMID 21596751, 23374253]; LGALS1 [IntAct, Lit-BM-17; PMID 24529377]

Intercellular roles and location: adhesion, cell adhesion, cell surface, cell surface ligand, extracellular, intracellular, ligand, matrix adhesion, plasma membrane, plasma membrane transmembrane, receptor, secreted, transmembrane, transmembrane predicted
SIGNOR pathways: VEGF Signaling
SignaLink pathways: Receptor tyrosine kinase